Organism: Pseudomonas aeruginosa PAO1
Source: PAMDB

Proteins
Geranyltranstransferase (ispA, PA4043)

Metabolites
diphosphate; dimethylallyl diphosphate; isopentenyl diphosphate; geranyl diphosphate; (2E,6E)-farnesyl diphosphate

Pathway: trans, trans -farnesyl diphosphate biosynthesis (PWY-5123)